Curated chemical-gene interactions, Comparative Toxicogenomics Database
Organism: Sparus aurata

The compound binds to protein:
- ESR1 (PMID 19303142)
- ESR2A (PMID 16213504)

Compound: Ethinyl Estradiol (MeSH D004997)
